Pebp1 (MGI:MGI:1344408)
Organism: Mus musculus
Type: Gene Ontology causal activity model

Annotated activities:
- Pebp1 acts causally upstream of or within sperm capacitation (occurs in sperm) [direct assay: PMID 16183867]
Other statements:
- Pebp1 (located in cell surface (part of sperm)) [direct assay: PMID 16183867]